Major intracellular pathways leading to Type-I-IFN production
Type-I-interferons in infection and cancer: Unanticipated dynamics with therapeutic implications. Martina Musella, et al. Oncoimmunology. 2017;6(5):e1314424. PMC5467995, F1

Major intracellular pathways leading to Type-I-IFN production. Families of sensors, known as PRRs, are available in the cells to detect viral and danger products, and induce the expression of Type-I-IFNs. One set of PRRs is localized in endosomal vesicles, while another set senses components in the cytoplasm. The endosome-associated TLR3 and the cytosolic MDA5, RIG-I and NOD2 sense double-stranded and single-stranded RNAs through the activation of adaptor molecules such as TRIF and MAVS, respectively. TRIF and MAVS in turn converge to activate the TBK1-IKKε kinase complex. This culminates in the activation of the transcription factors IRF3 and IRF7, which translocate to the nucleus and participate in the induction of a first wave of IFN-β production (1). IFN-β in turn acts in an autocrine/paracrine manner binding to the heterodimeric receptor IFNAR1-IFNAR2. This is followed by the activation of a JAK-STAT signaling pathway leading to a second wave of IFN-α production as well as to the transcription of other antiviral genes (2). Other PRRs sensing DNA are DAI and cGAS, with this last catalyzing the formation of ligands for STING upstream of the TBK1-IKKε complex, which finally drives the expression of IFNA and IFNB. cGAMP, cyclic guanosine monophosphate-adenosine monophosphate; cGAS: cyclic GMP-AMP synthase; DAI: DNA-dependent activator of IRFs; IFNs: interferons; IFNAR: IFN-α/β receptor; IKKε: IkB kinase ε; IRF: IFN regulatory factor; ISGs: IFN-stimulated genes; JAK: Janus kinase; MAVS: mitochondrial antiviral signaling adaptor; MDA5: melanoma differentiation-associated protein 5; NOD2: nucleotide oligomerization domain 2; PRRs: pathogen recognition receptors; RIG-I: retinoic acid-inducible gene-I; STAT: signal transducer and activator of transcription; STING: stimulator of IFN genes; TBK1: TANK-binding kinase 1; TLR3: Toll-like receptor 3; TRIF: TIR-domain containing adaptor protein-inducing IFN-β; TYK2, tyrosine kinase-2.

Text mining of the figure suggests these Homo sapiens genes: NOD2, CGAS, MAVS, TLR3, IRF3, IRF7, STAT1, STAT2, JAK1, TK2, IFNAR1, IFNAR2
